Reaction catalysed:
- L-arogenate + 2-oxoglutarate = prephenate + L-glutamate
Rhea reactions: L-arogenate + 2-oxoglutarate = prephenate + L-glutamate (RHEA:22880)
Cofactors recorded on its proteins: pyridoxal 5'-phosphate (11)
Pathways recorded on its proteins:
- Amino-acid biosynthesis; L-phenylalanine biosynthesis; L-arogenate from prephenate (L-Asp route) (2)
- Amino-acid biosynthesis; L-phenylalanine biosynthesis; L-arogenate from prephenate (L-Glu route) (2)

Swiss-Prot proteins (11 in 11 organisms):
- Arabidopsis thaliana (Mouse-ear cress): PAT (Q9SIE1)
- Cereibacter sphaeroides (strain ATCC 17029 / ATH 2.4.9) (Rhodobacter sphaeroides): Rsph17029_2422 (A3PMF8)
- Nitrosomonas europaea (strain ATCC 19718 / CIP 103999 / KCTC 2705 / NBRC 14298): aatA (Q82WA8)
- Petunia hybrida (Petunia): PPA-AT (E9L7A5)
- Rhizobium leguminosarum bv. phaseoli: aspC (O86459)
- Rhizobium meliloti (strain 1021) (Ensifer meliloti) (Sinorhizobium meliloti): aatA (Q02635)
- Rickettsia bellii (strain RML369-C): aatA (Q1RGV0)
- Rickettsia conorii (strain ATCC VR-613 / Malish 7): aatA (Q92JE7)
- Rickettsia felis (strain ATCC VR-1525 / URRWXCal2) (Rickettsia azadi): aatA (Q4UND3)
- Rickettsia prowazekii (strain Madrid E): aatA (Q9ZE56)
- Rickettsia typhi (strain ATCC VR-144 / Wilmington): aatA (Q68XV9)

This is EC 2.6.1.79, glutamate--prephenate aminotransferase.
Other names: L-glutamate:prephenate aminotransferase; PAT; prephenate transaminase
Class: Transferases (EC 2.-.-.-) > Transferring nitrogenous groups (EC 2.6.-.-) > Transaminases (EC 2.6.1.-)
Comments:
- Aspartate can also act as the amino donor, but more slowly (cf. EC 2.6.1.78).
- The enzyme from higher plants shows a marked preference for prephenate as substrate compared to pyruvate, phenylpyruvate or 4-hydroxyphenylpyruvate.
